A microbial biotransformation rule
Aerobic Likelihood: Unlikely
EAWAG-BBD Reaction(s):
- TNP Dihydride Meisenheimer complex (aci form) ([O-][N+]([O-])=C1CC(C(=O)C(C1)=[N+]([O-])[O-])=[N+]([O-])[O-]) => 2,4-DNP Hydride Meisenheimer complex ([O-][N+]([O-])=C1CC(C(=O)C=C1)=[N+]([O-])[O-]) + NO2-; catalysed by TNP dihydride denitratase (EC 1.7.99.-); reference: Hofmann KW, Knackmuss HJ, Heiss G. Appl Environ Microbiol (2004) 70(5): 2854-60.
Comments:
Elimination of the nitro group. This rule is part of the di- and trinitrophenol pathway super rule (bt0378).

Rule bt0307: 2,4,6-Trinitrophenol dihydride complex derivative -> 2,4-Dinitrophenol hydride complex derivative.